Possible Homo sapiens genes, matched automatically to the figure's text: PSIP1, CUX1, HCLS1, TCF3, TNFRSF1B, KHSRP, SIGLEC7, ALOX5AP, NPC1

Caption: Schematic view of the early phase events involving uncoated HIV-1 RTC. The numbering of events continues from . (4) Completion of reverse transcription results in double-strand cDNA comprising 99-nucleotide-long central DNA flap produced as a result of additional initiation of the (+) DNA synthesis at the second polypurine tract in the middle of the HIV genome. Newly synthesized DNA is probably covered by molecules of nucleocapsid (NC) protein. Progress of reverse transcription is likely associated with progressive capsid disassembly (uncoating). (5) RTCs undergo protein rearrangement which results in binding of MA and Vpr molecules along the length of cDNA. This RTC design protects cDNA from nuclease attack and provides proper exposure of the nuclear localization signals (NLSs) of MA, Vpr and IN to importins. RTC also incorporates host cell proteins: high-mobility group DNA-binding protein, HMGA, and the transcriptional co-activator LEDGF/p75. The latter protein binds IN molecules and contributes to protection of IN from proteolysis and to nuclear targeting of RTC. (6) During their intracytoplasmic transport toward the (−) ends of MT, uncoated RTCs interact with importin (karyopherin) α/β heterodimers which provide translocation of the RTC through the nuclear pore complex (NPC). NLS-comprising proteins of RTC (MA, IN, Vpr and LEDGF/p75) can bind importin α of the α/β heterodimer. IN also binds importin 7, however the role of this interaction in RTC nuclear import is unclear. (7) Cytoplasmic transport of the RTC-importin complexes in the productive pathway ends with interaction with nucleoporins of the NPC and subsequent translocation into the nucleus. (8) Most RTCs traveling to the (−) ends of MT end up in an aggresomal (non-productive) pathway. In this pathway, RTCs are transported on MTs towards the MT organizing center (MTOC) together with aggresomes, which recruit proteasomes. Thus, this pathway results in disposal of RTCs.
Paper: Reverse transcription complex: the key player of the early phase of HIV replication. Sergey Iordanskiy, et al. Future Virol. ;2(1):49-64. PMC3645494, F2
Pathway figure: Schematic view of the early phase events involving uncoated HIV-1 RTC
